Organism: Homo sapiens
Source: miRTarBase
Content: experimentally tested microRNA to target interactions; genes are those of the organism named

Weak evidence from HITS-CLIP, PMID 19536157 (1):
- GPAT4 (glycerol-3-phosphate acyltransferase 4)

Weak evidence from HITS-CLIP, PMID 23824327 (6):
FBXO47, MPLKIP, PLAAT3, POLQ, SHROOM4, TRIM72

Weak evidence from HITS-CLIP, PMID 27418678 (2):
- EPM2AIP1 (EPM2A interacting protein 1)
- HMGN3 (high mobility group nucleosomal binding domain 3)

Weak evidence from PAR-CLIP, PMID 20371350 (2):
- ANKRD36 (ankyrin repeat domain 36)
- FIGNL1 (fidgetin like 1)

Weak evidence from PAR-CLIP, PMID 21572407 (1):
- VKORC1L1 (vitamin K epoxide reductase complex subunit 1L1)

Weak evidence from PAR-CLIP, PMID 22012620 (2):
- FRK (fyn related Src family tyrosine kinase)
- FRS2 (fibroblast growth factor receptor substrate 2)

Weak evidence from PAR-CLIP, PMID 22291592 (2):
AJAP1, EBAG9

Weak evidence from PAR-CLIP, PMID 23592263 (1):
- IL6ST (interleukin 6 cytokine family signal transducer)

Weak evidence from PAR-CLIP, PMID 24398324 (1):
SNRPB2

Weak evidence from PAR-CLIP, PMID 26701625 (1):
LARP1

Weak evidence from PAR-CLIP, PMID 27292025 (1):
SRRD

microRNA: hsa-miR-4661-5p
